MNXR203963: reaction in the MetaNetX namespace

Reaction: PMF [side 1] + (S)-3-methyl-2-oxopentanoate [side 1] = PMF [side 2] + (S)-3-methyl-2-oxopentanoate [side 2]
Mass and charge balanced. Transport between compartments.
Compounds:
- PMF (MNXM01; mnx:PMF), H, charge 1, SMILES [H+]
- (S)-3-methyl-2-oxopentanoate (MNXM1363845; chebi:35146), C6H9O3, charge -1, SMILES CC[C@H](C)C(=O)C(=O)[O-]

The same reaction in each source database:
- VMH 3MOPt2im: h [cytosol] + 3-methyl-2-oxopentanoate [cytosol] => h [mitochondrion] + 3-methyl-2-oxopentanoate [mitochondrion]
- VMH 3MOPt2r: h [extracellular] + 3-methyl-2-oxopentanoate [extracellular] => h [cytosol] + 3-methyl-2-oxopentanoate [cytosol]
- VMH 3MOPt2rpp: h [periplasm] + 3-methyl-2-oxopentanoate [periplasm] => h [cytosol] + 3-methyl-2-oxopentanoate [cytosol]
